Left side:
- UDP-alpha-D-glucose [UDP-α-D-glucose(2−)]: CHEBI:58885; formula C15H22N2O17P2, charge -2; SMILES O=c1ccn([C@@H]2O[C@H](COP(=O)([O-])OP(=O)([O-])O[C@H]3O[C@H](CO)[C@@H](O)[C@H](O)[C@H]3O)[C@@H](O)[C@H]2O)c(=O)[nH]1
- NAD(+) [NAD(1−)]: CHEBI:57540; formula C21H26N7O14P2, charge -1; SMILES NC(=O)c1ccc[n+]([C@@H]2O[C@H](COP(=O)([O-])OP(=O)([O-])OC[C@H]3O[C@@H](n4cnc5c(N)ncnc54)[C@H](O)[C@@H]3O)[C@@H](O)[C@H]2O)c1
Right side:
- UDP-3-oxo-alpha-D-glucose [UDP-3-keto-α-D-glucose(2−)]: CHEBI:71965; formula C15H20N2O17P2, charge -2; SMILES O=C1[C@@H](O)[C@@H](OP(=O)([O-])OP(=O)([O-])OC[C@H]2O[C@@H](n3ccc(=O)[nH]c3=O)[C@H](O)[C@@H]2O)O[C@H](CO)[C@H]1O
- NADH [NADH(2−)]: CHEBI:57945; formula C21H27N7O14P2, charge -2; SMILES NC(=O)C1=CN([C@@H]2O[C@H](COP(=O)([O-])OP(=O)([O-])OC[C@H]3O[C@@H](n4cnc5c(N)ncnc54)[C@H](O)[C@@H]3O)[C@@H](O)[C@H]2O)C=CC1
- H(+) [hydron]: CHEBI:15378; formula H, charge 1; SMILES [H+]
Reaction SMILES (left to right): O=C1C=CN([C@@H]2O[C@H](COP(=O)([O-])OP(=O)([O-])O[C@H]3O[C@H](CO)[C@@H](O)[C@H](O)[C@H]3O)[C@@H](O)[C@H]2O)C(=O)N1.NC(=O)C1=CC=C[N+]([C@@H]2O[C@H](COP(=O)([O-])OP(=O)([O-])OC[C@H]3O[C@@H](N4C=NC5=C4N=CN=C5N)[C@H](O)[C@@H]3O)[C@@H](O)[C@H]2O)=C1>>O=C1C=CN([C@@H]2O[C@H](COP(=O)([O-])OP(=O)([O-])O[C@H]3O[C@H](CO)[C@@H](O)C(=O)[C@H]3O)[C@@H](O)[C@H]2O)C(=O)N1.NC(=O)C1=CN([C@@H]2O[C@H](COP(=O)([O-])OP(=O)([O-])OC[C@H]3O[C@@H](N4C=NC5=C4N=CN=C5N)[C@H](O)[C@@H]3O)[C@@H](O)[C@H]2O)C=CC1.[H+]
Status: approved, chemically balanced.

Enzymes curated in Swiss-Prot (1 proteins, 1 organisms):
- Amycolatopsis mediterranei (strain S699) (Nocardia mediterranei): rifL, Putative UDP-kanosamine synthase oxidoreductase subunit (Q7BUE1)

Literature: PMID:21081954

These participants make up RHEA:35755: UDP-alpha-D-glucose + NAD(+) = UDP-3-oxo-alpha-D-glucose + NADH + H(+)
Gene Ontology function: GO:0102982 UDP-3-dehydro-alpha-D-glucose dehydrogenase activity
Cross-references: MetaCyc RXN-9578; KEGG R06594
